MNXR131844: cholesterol 24-hydroxylase

Reaction: 3-Methoxydextrorphanin + NADP(+) + H2O = levomethorphan + O2 + NADPH
Not balanced or not checked.
EC numbers: 1.14.14.25 (cholesterol 24-hydroxylase)

The same reaction in each source database:
- SABIO-RK 13207: H+ + NADPH + O2 + Dextromethorphan = H2O + NADP+ + 3-Methoxydextrorphanin
